Glyceraldehyde 3-Phosphate
Oryctolagus cuniculus, Comparative Toxicogenomics Database, MeSH D005986

Interactions in context:
- Adenosine Diphosphate inhibits the reaction [[GAPDH protein co-treated with NAD co-treated with Glyceraldehyde 3-Phosphate co-treated with Glutathione] results in increased reduction of sodium arsenite analog] (PMID 15788719)
- Adenosine Triphosphate inhibits the reaction [[GAPDH protein co-treated with NAD co-treated with Glyceraldehyde 3-Phosphate co-treated with Glutathione] results in increased reduction of sodium arsenite analog] (PMID 15788719)
- [GAPDH protein co-treated with NAD co-treated with Glyceraldehyde 3-Phosphate co-treated with Glutathione] results in increased reduction of sodium arsenite analog (PMID 15788719)
- [Glyceraldehyde 3-Phosphate co-treated with NAD] inhibits the reaction [heptelidic acid results in decreased activity of GAPDH protein] (PMID 15788719)
- Glyceraldehyde 3-Phosphate inhibits the reaction [heptelidic acid results in decreased activity of GAPDH protein] (PMID 15788719)
- heptelidic acid inhibits the reaction [[GAPDH protein co-treated with NAD co-treated with Glyceraldehyde 3-Phosphate co-treated with Glutathione] results in increased reduction of sodium arsenite analog] (PMID 15788719)
- NAD analog inhibits the reaction [[GAPDH protein co-treated with NAD co-treated with Glyceraldehyde 3-Phosphate co-treated with Glutathione] results in increased reduction of sodium arsenite analog] (PMID 15788719)
- NADP inhibits the reaction [[GAPDH protein co-treated with NAD co-treated with Glyceraldehyde 3-Phosphate co-treated with Glutathione] results in increased reduction of sodium arsenite analog] (PMID 15788719)
